Gluconeogenesis in Paramagnetospirillum magneticum (strain ATCC 700264 / AMB-1) (Magnetospirillum magneticum)

Class: Carbohydrate biosynthesis

Member: Fructose-1,6-bisphosphatase class 1, gene fbp (amb2661), UniProt Q2W3W0, EC 3.1.3.11
  beta-D-fructose 1,6-bisphosphate + H2O = beta-D-fructose 6-phosphate + phosphate [RHEA:11064]
  Cofactors: Mg(2+)
  Location: Cytoplasm
  Evidence for the pathway: by sequence model
Member: Glucose-6-phosphate isomerase, gene pgi (amb4414), UniProt Q2VYV7, EC 5.3.1.9
  alpha-D-glucose 6-phosphate = beta-D-fructose 6-phosphate [RHEA:11816]
  Location: Cytoplasm
  Evidence for the pathway: by sequence model
